Text mining of the figure suggests these Homo sapiens genes: MTCH2, H1-0, H1-1, H1-2, H1-3, H1-4, H1-5, H1-6, H1-7, H1-8, H1-10, H2AB1, H2AJ, H2AZ2, H2AX, MACROH2A1, MACROH2A2, H2AZ1, H2AC1, H2AC6, H2AC7, H2AC12, H2AC14, H2AC21, H2AC20, H2AC25, H2BC1, H2BC3, H2BC5, H2BC9, H2BC11, H2BC12, H2BC13, H2BC14, H2BC15, H2BC17, H2BC18, H2BC19P, H2BC20P, H2BC21, H2BC26, H2BC12L, H2BW2, H2BW1, H3-4, H3-5, H4C7, TLR4, LINC-ROR, ROR1, ROR2, IL13, IL6, TGFB1, TGFB2, TGFB3, IL17A, NFKB1, SMAD7

Caption: Acetylation in IBD. Butyrate produced by bacteria increases the acetylation of histones, which in turn regulates T cells. A series of Th17-related genes are significantly downregulated, and the NF-‍κB signaling pathway is inhibited, thereby alleviating IBD; MIMP increases the expression of HDACs, inhibiting histone acetylation, the transcription of IL-6 and other inflammatory factors, and TLR-4 related signaling pathways. Norepinephrine and adrenaline promote the acetylation of histones at the IL-1β gene promoter, leading to an abnormal increase in IL-1β expression; SMAD7 is highly acetylated on lysine residues and ubiquitin-mediated protein degradation is inhibited; SMAD7 binds to the TGF-β1 receptor and inhibits its signal transduction. IBD: inflammatory bowel disease; Th17: T helper 17; NF-‍κB: nuclear factor-‍κB; MIMP: micro integral membrane protein; HDAC: histone deacetylase; IL: interleukin; TLR-4: Toll-like receptor-4; SMAD7: recombinant mothers against decapentaplegic homolog 7; ROR: retinoic acid receptor (RAR)‍-related orphan receptor; TGF-β: transforming growth factor-β.
Paper: Emerging role of protein modification in inflammatory bowel disease. Gaoying WANG, et al. J Zhejiang Univ Sci B. 2022 Mar 15;23(3):173-188. PMC8913920, F4
Pathway figure: Emerging role of protein modification in inflammatory bowel disease
